Compound: 8-Epideoxyloganin
KEGG compound C11648

[Properties]
* Formula: C17H26O9
* Exact mass: 374.1577
* Mol weight: 374.3829

[Classification]
* Lipids > PR  Prenol lipids > PR01 Isoprenoids > PR0102 C10 isoprenoids (monoterpenes) > PR010207 Iridoid, 10-alkyliridoid and secoiridoid monoterpenoids
* Glycosides > O-glycosides > Iridoid glycosides

[Cross-references]
* PubChem: 13813
* ChEBI: 2315
* LIPIDMAPS: LMPR0102070020
* 3DMET: B04286
* NIKKAJI: J451.798I
